iRhto1108C (BioModels MODEL2408140001): Pyruvate metabolism
Organism: an unnamed organism
33 reactions and 36 genes.
The model assigns no subsystems; reactions are grouped by the KEGG pathway of their KEGG reaction, so a group may be only a fragment of its pathway.

1. acetyl-CoA C-acetyltransferase (ACACT40ir_c), EC 2.3.1.9
   2 acetyl-CoA → acetoacetyl-CoA + coenzyme A  (cytoplasm)
   Genes: ERG10

2. fumarase (FUM_m), EC 4.2.1.2
   fumarate + H2O ⇌ (S)-malate  (mitochondrion)
   Genes: FUM1

3. malate dehydrogenase (MDH_m), EC 1.1.1.37
   (S)-malate + NAD ⇌ H+ + NADH + oxaloacetate  (mitochondrion)
   Genes: MDH1

4. malic enzyme (NAD) (ME1_m), EC 1.1.1.38
   (S)-malate + NAD → carbon dioxide + NADH + pyruvate  (mitochondrion)
   Genes: MAE1

5. malic enzyme (NADP) (ME2_m), EC 1.1.1.40
   (S)-malate + NADP(+) → carbon dioxide + NADPH + pyruvate  (mitochondrion)
   Genes: MAE1

6. fumarase (FUM_c), EC 4.2.1.2
   fumarate + H2O ⇌ (S)-malate  (cytoplasm)
   Genes: FUM1

7. malate dehydrogenase (MDH_c), EC 1.1.1.37
   (S)-malate + NAD ⇌ H+ + NADH + oxaloacetate  (cytoplasm)
   Genes: MDH2

8. phosphoenolpyruvate carboxykinase (PPCK_c), EC 4.1.1.49
   ATP + oxaloacetate → ADP + carbon dioxide + phosphoenolpyruvate  (cytoplasm)
   Genes: PCK1

9. pyruvate kinase (PYK_c), EC 2.7.1.40
   ADP + H+ + phosphoenolpyruvate → ATP + pyruvate  (cytoplasm)
   Genes: CDC19

10. pyruvate carboxylase (PC_c), EC 6.4.1.1
   ATP + bicarbonate + pyruvate → ADP + H+ + oxaloacetate + phosphate  (cytoplasm)
   Genes: PYC2 or PYC1

11. oxaloacetate decarboxylase (OAADC_c), EC 4.1.1.112
   H+ + oxaloacetate → carbon dioxide + pyruvate  (cytoplasm)
   Genes: YER010C

12. malic enzyme (NADP) (ME2_c), EC 1.1.1.40
   (S)-malate + NADP(+) → carbon dioxide + NADPH + pyruvate  (cytoplasm)
   Genes: rt4393

13. L-lactaldehyde:NADP+ 1-oxidoreductase (LALDO3_c), EC 1.1.1.283
   H+ + methylglyoxal + NADPH → (S)-lactaldehyde + NADP(+)  (cytoplasm)
   Genes: GRE2

14. lactaldehyde dehydrogenase (LCADi_c), EC 1.2.1.22
   H2O + (S)-lactaldehyde + NAD → 2 H+ + (S)-lactate + NADH  (cytoplasm)
   Genes: GRE2

15. (S)-lactate:ferricytochrome-c 2-oxidoreductase (LLFC2O_c), EC 1.1.2.3
   2 ferricytochrome c [mitochondrion] + (S)-lactate [cytoplasm] → 2 ferrocytochrome c [mitochondrion] + 2 H+ [cytoplasm] + pyruvate [cytoplasm]
   Genes: (CYC7 or rt0745) and (CYB2 or rt6582 or rt0745)

16. acetaldehyde dehydrogenase (NADP) (ALDD2y_c), EC 1.2.1.4
   acetaldehyde + H2O + NADP(+) → acetate + 2 H+ + NADPH  (cytoplasm)
   Genes: ALD5 or ALD4
   Note: cofactor assignment based on protein homology to S cerevisiae

17. acetate kinase (ACKr_c), EC 2.7.2.1, 2.7.2.15
   acetate + ATP ⇌ Acetylphosphate + ADP  (cytoplasm)
   Genes: rt5015

18. acetaldehyde dehydrogenase (ALDD2x_c), EC 1.2.1.3
   acetaldehyde + H2O + NAD → acetate + 2 H+ + NADH  (cytoplasm)
   Genes: ALD4
   Note: cofactor assignment based on protein homology to S cerevisiae

19. coenzyme A: cytoplasm to LP (COAt_c_l)
   coenzyme A [cytoplasm] ⇌ coenzyme A [lipid particle]

20. acetyl-CoA C-acyltransferase (acetyl-CoA) (ACACT40i_x), EC 2.3.1.9
   acetoacetyl-CoA + coenzyme A → 2 acetyl-CoA  (peroxisome)
   Genes: POT1 or POTx2_rt or POTx3_rt

21. hydroxyacylglutathione hydrolase (GLYOX_m), EC 3.1.2.6
   H2O + (R)-S-lactoylglutathione → glutathione + H+ + (R)-lactate  (mitochondrion)
   Genes: rt5195

22. (R)-lactate:ferricytochrome-c 2-oxidoreductase (RLFC2O_m), EC 1.1.2.4
   2 ferricytochrome c + (R)-lactate → 2 ferrocytochrome c + 2 H+ + pyruvate  (mitochondrion)
   Genes: (DLD2 or rt4871) and CYC7

23. 2-isopropylmalate synthase (IPPS_c), EC 2.3.3.13
   3-methyl-2-oxobutanoate + acetyl-CoA + H2O → 2-isopropylmalate + coenzyme A + H+  (cytoplasm)
   Genes: LEU9,LEU4

24. homocitrate synthase (HCITS_n), EC 2.3.3.14
   acetyl-CoA + 2-oxoglutarate + H2O → coenzyme A + H+ + homocitrate  (nucleus)
   Genes: LYS20,LYS21

25. acetyl-CoA carboxylase, reaction (ACCOAC_c), EC 6.4.1.2
   acetyl-CoA + ATP + bicarbonate → ADP + H+ + malonyl-CoA + phosphate  (cytoplasm)
   Genes: BPL1 and ACC1,HFA1

26. malate synthase (MALS_c), EC 2.3.3.9
   acetyl-CoA + glyoxylate + H2O → coenzyme A + H+ + (S)-malate  (cytoplasm)
   Genes: MLS1,DAL7

27. acyl-CoA carboxylate CoA-transferase (succinyl-CoA:acetate) (ACCOATsucac_m), EC 2.8.3.18
   acetate + succinyl-CoA → acetyl-CoA + succinate  (mitochondrion)
   Genes: ACH1

28. homocitrate synthase (HCITS_m), EC 2.3.3.14
   acetyl-CoA + 2-oxoglutarate + H2O → coenzyme A + H+ + homocitrate  (mitochondrion)
   Genes: LYS20,LYS21

29. acyl-CoA carboxylate CoA-transferase (succinyl-CoA:propionate) (ACCOATsucpp_m), EC 2.8.3.18
   propionate (n-C3:0) + succinyl-CoA → propionyl-CoA + succinate  (mitochondrion)
   Genes: ACH1

30. (S)-Lactate:NAD+ oxidoreductase (LDH_L_x), EC 1.1.1.27
   (S)-lactate + NAD → H+ + NADH + pyruvate  (peroxisome)
   Genes: rt5258

31. (R)-lactate:ferricytochrome-c 2-oxidoreductase (RLFC2O_c), EC 1.1.2.4
   2 ferricytochrome c [mitochondrion] + (R)-lactate [cytoplasm] → 2 ferrocytochrome c [mitochondrion] + 2 H+ [cytoplasm] + pyruvate [cytoplasm]
   Genes: DLD1 and CYC7

32. hydroxyacylglutathione hydrolase (GLYOX_c), EC 3.1.2.6
   H2O + (R)-S-lactoylglutathione → glutathione + H+ + (R)-lactate  (cytoplasm)
   Genes: GLO2

33. lactoylglutathione lyase (LGTHL_c), EC 4.4.1.5
   glutathione + methylglyoxal → (R)-S-lactoylglutathione  (cytoplasm)
   Genes: rt8152 or GLO1

Genes: DLD1, CYC7, DLD2, rt4871, rt0745, CYB2, rt6582, ERG10, FUM1, GLO2, GRE2, rt8152, GLO1, MDH1, MAE1, PCK1, PYC2, PYC1, CDC19, ALD4, POT1, POTx2_rt, POTx3_rt, LYS20,LYS21, rt5195, LEU9,LEU4, rt5015, BPL1, ACC1,HFA1, MDH2, MLS1,DAL7, rt4393, ACH1, rt5258, ALD5, YER010C